Functional interaction network comprising gene sets prioritized by Limma and ML
Efficient and biologically relevant consensus strategy for Parkinson’s disease gene prioritization. Maykel Cruz-Monteagudo, et al. BMC Med Genomics. 2016;9:12. PMC4784386, F5

Functional interaction network comprising gene sets prioritized by Limma and ML, respectively. The genes prioritized by ML/Limma only are represented by yellow/green nodes, while those genes prioritized by both approaches (ML and Limma) are represented by blue nodes. Genes in the KEGG Dopaminergic Synapse Pathway/KEGG Parkinson’s Disease Pathway are represented by olive/red nodes, while those genes included in both pathways (Dopaminergic Synapse and Parkinson’s Disease) are represented by orange nodes

Text mining of the figure suggests these Homo sapiens genes: TPBG, CRYAB, SCN1B, PPP2R5C, TLK1, PKD1, CHST3, PTPRJ, SCNN1A, SCG2, PRELP, ATR, PAICS, CHGB, HK1, ZFP37, OXCT1, KERA, SYCP1, GCH1, RET, CHEK1, HIGD1B, BMPR2, C1orf21, DAPK1, PYROXD1, RCAN2, RAB3A, SYT1, GOLGA1, CYP39A1, NRG1, RAD21, PDK4, ESRRA, KCNJ6, BPNT1, AP3M2, AHSA1, TLL1, FKTN, WDR11, SS18L2, ATG12, C11orf58, CXXC1, CACNB3, GBE1, CRYZL1, SESN1, ADGRB3, VAT1, SPTLC2, STRAP, SLC18A2, SRP72, LRP2, MDH2, RCN2, PDCD2, QPCT, ASMTL, BAGE, NPPC, AZGP1, P4HA1, SNRNP70, AGTR1, DDX17, ACP2, PPM1B, VBP1, EN1, RNF14, PF4V1, TMOD3, CDH19, PTPRN2, INSM1, FABP7, ITPR1, GPR161, PSMB7, SYNGR3, LMO3, MT1G, LILRA1, TRAPPC2, IGSF1, RLBP1, BMI1, DLD, NDRG1, DRD2, PCDH8, HBP1, AZIN1, REG3A, PLOD1, TPT1P8, ABCB9, CRIM1, NRXN3, TH, SHOC2, CLK1, DLK1, HECA, BCAS2, IMMT, SUMO3, LMAN2, MMD, TRIM36, VPS4B, SCN3B, SYT17, TUBB3, CCNC, SLC22A8, PSG1, PSMG1, CCNH, CIRBP, RGS4, PBX1, RBM3, ARL1, STAM, DAZ1, GALT, FBLN5, APC, SNX4, HLTF, STX10, RELN, MAGI1, VRK3, PKD1P6, PNMT, PCDHB8, MASP2, CTDSP2, P2RX7, KCNJ2, CDK14, RBM4, POLG, RPS29, PDE6C, E2F5, SPTAN1, ITGA7, SELPLG, NFYB, MAGED1, ZNF226, FRY, SMARCA4, DSTN, PIK3CG, SLC25A32, F8, RBL1, SMPX, GMCL1, RBFOX2, BANF1, INSR, COPS3, MSTN, ACTG1, RPL7, RUNX3, SIRT4, NNT, TLR6, COPS4, PTBP2, ATP2A3, STAT1, TSPAN2, IL15, FOXO4, GNGT1, PEX3, ROR2
Text mining of the figure suggests these Mus musculus genes: Tpbg, Cryab, Scn1b, Ppp2r5c, Tlk1, Pkd1, Chst3, Ptprj, Scnn1a, Scg2, Prelp, Atr, Paics, Chgb, Hk1, Zfp37, Oxct1, Kera, Sycp1, Gch1, Ret, Chek1, Higd1b, Bmpr2, Dapk1, Pyroxd1, Rcan2, Rab3a, Syt1, Golga1, Cyp39a1, Nrg1, Rad21, Pdk4, Esrra, Kcnj6, Bpnt1, Ap3m2, Ahsa1, Tll1, Fktn, Wdr11, Ss18l2, Atg12, Cxxc1, Cacnb3, Gbe1, Cryzl1, Sesn1, Adgrb3, Vat1, Sptlc2, Strap, Slc18a2, Srp72, Lrp2, Mdh2, Rcn2, Pdcd2, Qpct, Nppc, Azgp1, P4ha1, Snrnp70, Ddx17, Acp2, Ppm1b, Vbp1, En1, Rnf14, Tmod3, Cdh19, Ptprn2, Insm1, Fabp7, Itpr1, Gpr161, Psmb7, Syngr3, Lmo3, Trappc2, Igsf1, Rlbp1, Bmi1, Dld, Ndrg1, Drd2, Pcdh8, Hbp1, Azin1, Reg3a, Plod1, Abcb9, Crim1, Nrxn3, Th, Shoc2, Clk1, Dlk1, Heca, Bcas2, Immt, Sumo3, Lman2, Mmd, Trim36, Vps4b, Scn3b, Syt17, Tubb3, Ccnc, Slc22a8, Psmg1, Ccnh, Cirbp, Rgs4, Pbx1, Rbm3, Arl1, Stam, Galt, Fbln5, Apc, Snx4, Hltf, Reln, Magi1, Vrk3, Pnmt, Pcdhb8, Masp2, Ctdsp2, P2rx7, Kcnj2, Cdk14, Rbm4, Polg, Rps29, Pde6c, E2f5, Sptan1, Itga7, Selplg, Nfyb, Maged1, Fry, Smarca4, Dstn, Pik3cg, Slc25a32, F8, Rbl1, Smpx, Gmcl1, Rbfox2, Banf1, Insr, Cops3, Mstn, Actg1, Rpl7, Runx3, Sirt4, Nnt, Tlr6, Cops4, Ptbp2, Atp2a3, Stat1, Tspan2, Il15, Foxo4, Gngt1, Pex3, Gars1, Ror2
